Caption: Nucleotide-associated pathways in microglia. A toll-like receptor (TLR) agonist such as lipopolysaccharide (LPS) leads to the release of proinflammatory mediators such as interleukin (IL)-6 in an ATP-dependent manner. Signaling through P2X4 receptors enhances migration of microglia. Uridine triphosphate (UTP) binds to P2Y2/4, Uridine diphosphate (UDP) to P2Y6 and adenosine diphosphate (ADP) to P2Y12, which results in a higher rate of phagocytosis. 2’,3’-cyclic adenosine monophosphate (cAMP) is released from damaged cells and is metabolized by an extracellular pathway to 2’- and 3’-adenosine monophosphate (AMP), which is then metabolized to adenosine. After adenosine has activated its A1 receptor, it possesses neuroprotective functions.
Paper: Danger signals in stroke and their role on microglia activation after ischemia. Eileen Gülke, et al. Ther Adv Neurol Disord. 2018;11:1756286418774254. PMC5968660, F3
Pathway figure: Nucleotide-associated pathways in microglia
